EC 4.1.3.35: (1-hydroxycyclohexan-1-yl)acetyl-CoA lyase

Other names: (1-hydroxycyclohexan-1-yl)acetyl-CoA cyclohexanone-lyase
Class: Lyases (EC 4.-.-.-) > Carbon-carbon lyases (EC 4.1.-.-) > Oxo-acid-lyases (EC 4.1.3.-)
Reaction catalysed:
- (1-hydroxycyclohexan-1-yl)acetyl-CoA = cyclohexanone + acetyl-CoA
Rhea reactions: (1-hydroxycyclohexan-1-yl)acetyl-CoA = cyclohexanone + acetyl-CoA (RHEA:23868)
